A drug group

[Class]
* Antibacterial

The drug group described above: Third-generation cephalosporin
KEGG drug group DG01776

[Members]
* Cefotaxime
* D07647  Cefotaxime (INN)
* D00919  Cefotaxime sodium (JP18/USP)  <JP/US>
* Ceftazidime
* D07654  Ceftazidime (INN)
* D00921  Ceftazidime (USP); Ceftazidime hydrate (JP18)  <JP/US>
* Cefsulodin
* D07653  Cefsulodin (INN)
* D02005  Cefsulodin sodium (JP18/USAN)
* Ceftriaxone
* D07659  Ceftriaxone (INN)
* D00924  Ceftriaxone sodium (USP); Ceftriaxone sodium hydrate (JP18)  <JP/US>
* Cefmenoxime
* D07641  Cefmenoxime (INN)
* D01739  Cefmenoxime hydrochloride (JP18/USP)  <JP>
* Latamoxef
* D08109  Latamoxef (INN)
* D02198  Moxalactam disodium (USAN); Latamoxef sodium (JP18)  <JP>
* Ceftizoxime
* D07658  Ceftizoxime (INN)
* D00923  Ceftizoxime sodium (JP18/USP)  <JP>
* D09793  Ceftizoxime alapivoxil hydrochloride (JAN)
* Cefixime
* D00258  Cefixime (INN)
* D07640  Cefixime (USP); Cefixime hydrate (JP18)  <JP/US>
* Cefodizime
* D07643  Cefodizime (INN)
* D01863  Cefodizime sodium (JP18)
* Cefetamet
* D03424  Cefetamet (USAN/INN)
* D01629  Cefetamet pivoxil hydrochloride (JAN)
* Cefpiramide
* D03428  Cefpiramide (USP/INN)
* D01904  Cefpiramide sodium (JP18/USAN)
* Cefoperazone
* D07645  Cefoperazone (INN)
* D00918  Cefoperazone sodium (JP18/USP)
* Cefpodoxime
* D07650  Cefpodoxime (INN)
* D00920  Cefpodoxime proxetil (JP18/USP)  <JP/US>
* Ceftibuten
* D00922  Ceftibuten (USAN/INN)
* D02121  Ceftibuten hydrate (JP18)
* Cefdinir
* D00917  Cefdinir (JP18/USP/INN)  <JP/US>
* D11571  Cefdinir monohydrate  <US>
* Cefditoren
* D07639  Cefditoren (INN)
* D01628  Cefditoren pivoxil (JP18/USAN)  <JP>
* Cefcapene
* D07638  Cefcapene (INN)
* D01680  Cefcapene pivoxil hydrochloride hydrate (JP18)  <JP>

[Comment]
* ATC code: J01DD
